Relations of Homo sapiens KMT2E in PhosphoSitePlus, through Pathway Commons

KMT2E has its phosphorylation controlled by CDK1 [PMID 20439461]; PLK1 [PMID 27002166].